ARG transport in Acinetobacter baumannii AYE
Subsystem of iCN718, a genome-scale metabolic model of Acinetobacter baumannii AYE. It holds 3 reactions and 1 gene.

1. L arganine reversible transport via proton symport (ARGt2r)
   L-Arginine [extracellular space] + H+ [extracellular space] → L-Arginine [cytosol] + H+ [cytosol]

2. L-arginine transport via ABC system (ARGabc), EC 3.6.3.21
   L-Arginine [extracellular space] + ATP C10H12N5O13P3 [cytosol] + H2O [cytosol] → ADP C10H12N5O10P2 [cytosol] + L-Arginine [cytosol] + H+ [cytosol] + Phosphate [cytosol]

3. Arginine/ornithine antiporter (ARGORNt7)
   L-Arginine [extracellular space] + Ornithine [cytosol] → L-Arginine [cytosol] + Ornithine [extracellular space]
   Genes: ABAYE_RS14320